MNXR121922: myo-inositol-bisphosphate phosphohydrolase

Reaction: 1D-myo-inositol 1,2-bisphosphate + H2O = 1D-myo-inositol 2-phosphate + phosphate
Mass and charge balanced.
EC numbers: 3.1.3.62 (multiple inositol-polyphosphate phosphatase)

The same reaction in each source database:
- KEGG R13246 (myo-inositol-bisphosphate phosphohydrolase): 1D-myo-Inositol 1,2-bisphosphate + H2O <=> 1D-myo-Inositol 2-phosphate + Orthophosphate
- MetaCyc RXN-7246: D-myo-inositol (1,2) bisphosphate + H2O => 1D-myo-inositol 2-monophosphate + phosphate
- Rhea 77135: 1D-myo-inositol 1,2-bisphosphate + H2O = 1D-myo-inositol 2-phosphate + phosphate
- ModelSEED rxn24270 (RXN-7246.c): H2O + 1D-myo-inositol (1,2) biphosphate = Phosphate + 1D-myo-inositol (2) monophosphate
- ModelSEED rxn30891 (RXN-7246; reac_917): H2O + 1D-myo-inositol (1,2) biphosphate = Phosphate + 1D-myo-inositol (2) monophosphate
- ModelSEED rxn33652 (RXN-7246; rxn1242_v): H2O + 1D-myo-inositol (1,2) biphosphate = Phosphate + 1D-myo-inositol (2) monophosphate
